Category: Cardiovascular Diseases
Organism: Homo sapiens
Source: DisGeNet, disease

Members (36):
- ACE, ADRB1, AGT, ALB, APOB, APOC3, APOE, CBS, CCL2, CETP, CRP, CST3, CYP2C19, EDN1, GH1, GPX1, GRK2, GRK5, HP, ICAM1, LPA, LPL, MPO, MTHFR, NOS3, NPPB, NPY, PON1, PON2, PTGS2, SELE, SLC12A2, SORT1, TNNT2, VCAM1, VWF